ATIAS_0.3NETWORK_CLUSTER_5
Arabidopsis thaliana, PlantGSEA

Enriched GO terms: nucleotide binding  from  Atias et al. BMC Syst Biol. 2009; 3: 86

Collection: other

Genes (34):
- AT1G13160 (ARM repeat superfamily protein)
- AT1G50920 (Nucleolar GTP-binding protein)
- AT1G63810 (nucleolar protein)
- AT1G69070 (nucleolar-like protein)
- AT2G18900 (Transducin/WD40 repeat-like superfamily protein)
- AT2G28600 (P-loop containing nucleoside triphosphate hydrolases superfamily protein)
- AT2G37990 (ribosome biogenesis regulatory protein (RRS1) family protein)
- AT2G40360 (Transducin/WD40 repeat-like superfamily protein)
- AT2G44860 (Ribosomal protein L24e family protein)
- AT3G10530 (Transducin/WD40 repeat-like superfamily protein)
- AT3G13230 (RNA-binding KH domain-containing protein)
- AT3G18600 (P-loop containing nucleoside triphosphate hydrolases superfamily protein)
- AT3G22660 (rRNA processing protein-like protein)
- AT3G57000 (nucleolar essential protein-like protein)
- AT3G58660 (Ribosomal protein L1p/L10e family)
- AT4G02400 (U3 ribonucleoprotein (Utp) family protein)
- AT4G04940 (transducin family protein / WD-40 repeat family protein)
- AT4G28450 (WD repeat and SOF domain-containing protein 1)
- AT4G35850 (Pentatricopeptide repeat (PPR) superfamily protein)
- AT4G38100 (CURVATURE THYLAKOID 1D-like protein)
- AT5G11240 (transducin family protein / WD-40 repeat family protein)
- AT5G14050 (Transducin/WD40 repeat-like superfamily protein)
- EIF3G1 (eukaryotic translation initiation factor 3G1)
- FKBP53 (FK506 BINDING PROTEIN 53)
- MEE49 (Ribosomal RNA processing Brix domain protein)
- NAP57 (homologue of NAP57)
- NOP56 (NOP56-like pre RNA processing ribonucleoprotein)
- NRPA1 (nuclear RNA polymerase A1)
- OLI2 (S-adenosyl-L-methionine-dependent methyltransferases superfamily protein)
- PPR596 (PENTATRICOPEPTIDE REPEAT 596)
- PRMT11 (arginine methyltransferase 11)
- SWA1 (transducin family protein / WD-40 repeat family protein)
- TIM50 (Haloacid dehalogenase-like hydrolase (HAD) superfamily protein)
- WDR55 (transducin family protein / WD-40 repeat family protein)
